Variations in Glycogen Synthesis in Human Pluripotent Stem Cells with Altered Pluripotent States
Variations in Glycogen Synthesis in Human Pluripotent Stem Cells with Altered Pluripotent States. Richard J. Chen, et al. PLoS One. 2015;10(11):e0142554. PMC4643957, F9

A hypothetical model is presented to elucidate major signaling pathways that are associated with glycogen synthase kinase 3 (GSK-3) and glycogen synthesis. (A) In this model, glucose transporter-mediated uptake of glucose is activated by an insulin-receptor signaling pathway. (B) Glucose takes part in aerobic glycolysis in the cytoplasm and oxidative phosphorylation in mitochondria to produce energy for hESC proliferation and self-renewal. Presumably, excessive glucose is converted to glycogen by activated glycogen synthase (GSa) upon stress and differentiation signaling to enhance hPSC survival. Glycogen can be decomposed in the presence of phosphorylated glycogen phorsphoylase (pGP) whenever necessary. (C) The insulin signaling pathway also activates the PI3K-AKT pathway, which phosphorylates GSK-3. The GSK-3 phosphorylation leads to its inactivation and subsequently inhibits the phosphorylation of glycogen synthase (GS). Thus, activation of the PI3K-AKT pathway increases glycogen synthesis. (D) The mechanism of BMP-4-induced glycogen body formation is likely through the inhibition of GSK-3 by the putative Smad pathways. (E) The mechanism by which the GSK3i CHIR modulates the synthesis of glycogen is likely through the inhibition of GSK-3 activity, thereby altering glycogen synthase activity. (F) Concomitantly, GSK-3 inhibitors (e.g., CHIR99021 and BIO) may promote hPSC differentiation by activation of the β-catenin-WNT pathway. (G) The function of aggregated glycogen bodies is unclear and may be associated with response to extracellular stress and differentiation signals such as BMP-4. (H) Under sustained Oct-4 expression conditions, GSK3i-mediated glycogen accumulation concomitant with Wnt activation and other naïve growth components enhances the transition from the primed pluripotent to the naïve state in hPSCs. The proposed mechanisms in this model supported by this study are color-highlighted. The “?” symbols indicate inconclusive observations. The abbreviations are: 2iL, the naïve pluripotent growth condition that include GSK3i, MEKi, and LIF; 3iL, the naïve pluripotent growth condition that include GSK3i, MEKi, BMP4i, and LIF; AKT, the serine-threonine protein kinase encoded by v-akt murine thymoma viral oncogene homolog; CHIR, CHIR99021; GPi, dephosphorylated glycogen phosphorylase (inactive form); GSa, dephosphorylated glycogen synthase (active form); GSK-3, glycogen synthase kinase 3; pGPa, phosphorylated glycogen phosphorylase (active form); pGSi, phosphorylated glycogen synthase (inactive form); PI3K, the phosphoinositide 3-kinase; and β-cat, β-catenin.

Text mining of the figure suggests these Homo sapiens genes: BMP4, LRP6, LRP5, GPI
